# HMX3 (H6 family homeobox 3)

Organism: Homo sapiens
Source: CollecTRI2
Regulator class: DNA-binding transcription factor
Content: signed links from curated resources and from text mining of abstracts (ExTRI2); counts in brackets are statements of an increase or a decrease

Activated targets (2):
- HMX1 (H6 family homeobox 1): ExTRI2, GEREDB (2 up, 0 down); PMID 9435283
- HMX2 (H6 family homeobox 2): ExTRI2, GEREDB (2 up, 0 down); PMID 9435283

Targets with no sign in the literature, given a positive sign by the database's default rules (2):
- FAM3C (FAM3 metabolism regulating signaling molecule C): ExTRI2; PMID 15194199
- LIF (LIF interleukin 6 family cytokine): ExTRI2; PMID 9435283
